Equation: L-canavanine + H2O = N-hydroxyguanidine + L-homoserine
Left side:
- L-canavanine [L-canavanine(1+)]: CHEBI:78902; formula C5H13N4O3, charge 1; SMILES NC(=[NH2+])NOCC[C@H]([NH3+])C(=O)[O-]
- H2O [water]: CHEBI:15377; formula H2O, charge 0; SMILES O
Right side:
- N-hydroxyguanidine [N-hydroxyguanidinium]: CHEBI:194307; formula CH6N3O, charge 1; SMILES NC(=[NH2+])NO
- L-homoserine [L-homoserine zwitterion]: CHEBI:57476; formula C4H9NO3, charge 0; SMILES [NH3+][C@@H](CCO)C(=O)[O-]
Reaction SMILES (left to right): NC(=[NH2+])NOCC[C@H]([NH3+])C(=O)[O-].[H]O[H]>>NC(=[NH2+])NO.[NH3+][C@@H](CCO)C(=O)[O-]
Status: approved, chemically balanced.

Enzymes curated in Swiss-Prot (2 proteins, 2 organisms):
- Pseudomonas alvandae (Pseudomonas canavaninivorans): JFQ02_10020 (P0DXC4; physiological direction left-to-right; experimental; PMID:36320885)
- Rhizobium leguminosarum bv. trifolii (strain WSM2304): Rleg2_5066 (P0DXD3; physiological direction left-to-right; experimental; PMID:36320885)

Literature: PMID:36320885

Enzyme classification: EC 4.4.1.43, canavanine-gamma-lyase
Cross-references: MetaCyc RXN-23606; KEGG R13115
Rhea entry RHEA:75379.
